MNXR165284: reaction in the MetaNetX namespace

Reaction: beta-cembratriene-ol + NAD(P)H + O2 = beta-cembratriene-4,6-diol + NAD(P) + H2O
Not balanced or not checked.
Compounds:
- beta-cembratriene-ol (MNXM1107408; metacycM:CPD-18855), C20H34O, charge 0, SMILES C/C1=C\CC[C@@](C)(O)/C=C/[C@H](C(C)C)CC/C(C)=C/CC1
- NAD(P)H (MNXM162231; metacycM:NADH-P-OR-NOP), C21H26N7O14P2*, charge -2, SMILES [*]O[C@@H]1[C@H](O)[C@@H](COP(=O)([O-])OP(=O)([O-])OC[C@H]2O[C@@H](N3C=CCC(C(N)=O)=C3)[C@H](O)[C@@H]2O)O[C@H]1N1C=NC2=C1N=CN=C2N
- O2 (MNXM735438; chebi:15379), O2, charge 0, SMILES O=O
- beta-cembratriene-4,6-diol (MNXM1107412; metacycM:CPD-18856), C20H34O2, charge 0, SMILES C/C1=C\[C@H](O)C[C@@](C)(O)/C=C/[C@H](C(C)C)CC/C(C)=C/CC1
- NAD(P) (MNXM137; metacycM:NAD-P-OR-NOP), C21H25N7O14P2*, charge -1, SMILES [*]O[C@@H]1[C@H](O)[C@@H](COP(=O)([O-])OP(=O)([O-])OC[C@H]2O[C@@H]([N+]3=CC=CC(C(N)=O)=C3)[C@H](O)[C@@H]2O)O[C@H]1N1C=NC2=C(N)N=CN=C21
- H2O (WATER; mnx:WATER), H2O, charge 0, SMILES [H]O[H]
EC numbers: 1.14.13

The same reaction in each source database:
- MetaCyc RXN18C3-23: beta-cembratriene-ol + dioxygen + NAD(P)H + H+ => beta-cembratriene-4,6-diol + H2O + NAD(P)+
